Category: Fasting Hypoglycemia
Organism: Homo sapiens
Source: DisGeNet, disease

Members (10):
CACNA1C, GSR, HNF1A, IGF2, IL1B, INS, PPARA, SERPINA1, SOD2, TNF